A biochemical reaction

Equation:
Propylene + NADH + H+ + Oxygen <=> 1,2-Epoxypropane + NAD+ + H2O

Compounds:
  H2O (C00001, H2O)
  NAD+ (C00003, C21H28N7O14P2)
  NADH (C00004, C21H29N7O14P2)
  Oxygen (C00007, O2)
  H+ (C00080, H)
  Propylene (C11505, C3H6)
  1,2-Epoxypropane (C15508, C3H6O)

Substrate-product pairs:
  NAD+ / NADH (RC00001)
  Propylene / 1,2-Epoxypropane (RC01460)

The reaction described above: alkene,NADH:oxygen oxidoreductase
KEGG reaction R07194

Enzymes:
  alkene monooxygenase (EC 1.14.13.69)

Cross-references:
  RHEA: 11795
